A human disease entry

## Genes
CDK13 (cyclin dependent kinase 13)

Name of this disease: Congenital heart defects, dysmorphic facial features, and intellectual developmental disorder
KEGG disease H02454
Category: Congenital malformation

Congenital heart defects, dysmorphic facial features, and intellectual developmental disorder (CHDFIDD) is one of the syndromic congenital heart defects. It has been reported that heterozygous mutations affecting the protein kinase domain of CDK13 cause this syndrome.

## Classification
Human diseases in ICD-11 classification > 20 Developmental anomalies > Multiple developmental anomalies or syndromes > LD2F  Syndromes with multiple structural anomalies, without predominant body system involvement

## Cross-references
ICD-11: LD2F.1Y
OMIM: 617360

## References
Hamilton MJ et al. Heterozygous mutations affecting the protein kinase domain of CDK13 cause a syndromic form of developmental delay and intellectual disability. J Med Genet 55:28-38 (2018) doi:10.1136/jmedgenet-2017-104620
Sifrim A et al. Distinct genetic architectures for syndromic and nonsyndromic congenital heart defects identified by exome sequencing. Nat Genet 48:1060-5 (2016) doi:10.1038/ng.3627
